A drug

Properties:
  Formula: C23H23ClN6O2
  Exact mass: 450.1571
  Mol weight: 450.92

Efficacy:
  Hypnotic, Orexin receptor antagonist

Targets:
  HCRTR

Pathways of the targets:
  Neuroactive ligand-receptor interaction (hsa04080)

Metabolism:
  Enzyme: CYP3A

Class:
  Neuropsychiatric agent
  DG03225  Orexin receptor antagonist
  Metabolizing enzyme substrate
  DG01633  CYP3A/CYP3A4 substrate

This drug is Daridorexant (USAN/INN).
KEGG drug D11886

Classification:
  Anatomical Therapeutic Chemical (ATC) classification > N NERVOUS SYSTEM > N05 PSYCHOLEPTICS > N05C HYPNOTICS AND SEDATIVES > N05CJ Orexin receptor antagonists > N05CJ03 Daridorexant
  Drug groups > Neuropsychiatric agent > DG03225  Orexin receptor antagonist > DG03119  Daridorexant
  Drug groups > Metabolizing enzyme substrate > DG01633  CYP3A/CYP3A4 substrate > DG03119  Daridorexant
  Target-based classification of drugs > G Protein-coupled receptors > Rhodopsin family > Orexin > HCRTR
  Drug metabolizing enzymes and transporters [br08309.html] > Drug metabolizing enzymes

Comment:
  Treatment of insomnia disorder in adult patients
  ATC code: N05CJ03
  Chemical structure group: DG03119
  Product (DG03119): D11886<US> D11887<JP>

Cross-references:
  CAS: 1505484-82-1
  PubChem: 497620299
